Pathway figure: Inhibition of thioredoxin-interacting protein may enhance the therapeutic effect of dehydrocostus lactone in cardiomyocytes under doxorubicin stimulation via the inhibition of the inflammatory response
Paper: Inhibition of thioredoxin-interacting protein may enhance the therapeutic effect of dehydrocostus lactone in cardiomyocytes under doxorubicin stimulation via the inhibition of the inflammatory response. Xuezhi Zhang, et al. Exp Ther Med. 2022 Mar;23(3):226. PMC8812107, F10

Caption: Schematic diagram of the experimental hypothesis. Knockout of TXNIP promotes the activation of HO-1 through the Nrf2 pathway, leading to a reduction in inflammation activation. TXNIP knockout therefore exerted a protective role in cardiomyocytes. Nrf2, nuclear factor erythroid 2-related factor 2; HO-1, heme oxygenase-1; TXNIP, thioredoxin-interacting protein.
